MNXR110107: endoglycosylceramidase

Reaction: N-Acylsphingosine (MNXM1105908) + nLc4 (MNXM726564) = a neolactoside IV(3)-alpha-NeuGc-nLc4Cer(d18:1(4E)) (MNXM41565) + H2O (WATER)
Not balanced or not checked.
Compounds:
- N-Acylsphingosine (MNXM1105908; keggC:C00195), C19H36NO3*, charge 0, SMILES [*]C(=O)N[C@@H](CO)[C@H](O)/C=C/CCCCCCCCCCCCC
- nLc4 (MNXM726564; keggG:G02952)
- a neolactoside IV(3)-alpha-NeuGc-nLc4Cer(d18:1(4E)) (MNXM41565; chebi:144603), C56H95N3O32*, charge -1, SMILES [*]C(=O)N[C@@H](CO[C@@H]1O[C@H](CO)[C@@H](O[C@@H]2O[C@H](CO)[C@H](O)[C@H](O[C@@H]3O[C@H](CO)[C@@H](O[C@@H]4O[C@H](CO)[C@H](O)[C@H](O[C@]5(C(=O)[O-])C[C@H](O)[C@@H](NC(=O)CO)[C@H]([C@H](O)[C@H](O)CO)O5)[C@H]4O)[C@H](O)[C@H]3NC(C)=O)[C@H]2O)[C@H](O)[C@H]1O)[C@H](O)/C=C/CCCCCCCCCCCCC
- H2O (WATER; mnx:WATER), H2O, charge 0, SMILES [H]O[H]
EC numbers: 3.2.1.123 (endoglycosylceramidase)

The same reaction in each source database:
- KEGG R06283: H2O + 3'-LM1-NeuGc <=> N-Acylsphingosine + nLc4
